5alpha-pregnan-3,11,20-trione + reduced [NADPH--hemoprotein reductase] + O2 = 17alpha-hydroxy-5alpha-pregnane-3,11,20-trione + oxidized [NADPH--hemoprotein reductase] + H2O + H(+)
Rhea reaction RHEA:84251

Left side:
- 5alpha-pregnan-3,11,20-trione [5α-pregnan-3,11,20-trione]: CHEBI:233589; formula C21H30O3, charge 0; SMILES CC(=O)[C@H]1CC[C@H]2[C@@H]3CC[C@H]4CC(=O)CC[C@]4(C)[C@H]3C(=O)C[C@]12C
- reduced [NADPH--hemoprotein reductase]: GENERIC:11964; reactive part FMNH2 (CHEBI:57618)
- O2 [dioxygen]: CHEBI:15379; formula O2, charge 0; SMILES O=O
Right side:
- 17alpha-hydroxy-5alpha-pregnane-3,11,20-trione [17α-hydroxy-5α-pregnan-3,11,20-trione]: CHEBI:233652; formula C21H30O4, charge 0; SMILES CC(=O)[C@@]1(O)CC[C@H]2[C@@H]3CC[C@H]4CC(=O)CC[C@]4(C)[C@H]3C(=O)C[C@@]21C
- oxidized [NADPH--hemoprotein reductase]: GENERIC:11965; reactive part FMN (CHEBI:58210)
- H2O [water]: CHEBI:15377; formula H2O, charge 0; SMILES O
- H(+) [hydron]: CHEBI:15378; formula H, charge 1; SMILES [H+]
Reaction SMILES (left to right): [H][C@@]12CC[C@@]3([H])[C@]4([H])CC[C@H](C(C)=O)[C@@]4(C)CC(=O)[C@]3([H])[C@@]1(C)CCC(=O)C2.CC1=C(C)C=C2C(=C1)NC1=C(NC(=O)NC1=O)N2C[C@H](O)[C@H](O)[C@H](O)COP(=O)([O-])[O-].O=O>>[H][C@@]12CC[C@@]3([H])[C@]4([H])CC[C@](O)(C(C)=O)[C@@]4(C)CC(=O)[C@]3([H])[C@@]1(C)CCC(=O)C2.CC1=C(C)C=C2C(=C1)/N=C1/C(=O)[N-]C(=O)N=C1N2C[C@H](O)[C@H](O)[C@H](O)COP(=O)([O-])[O-].[H]O[H].[H+]
Status: approved, chemically balanced.
Specific form of: a C21-steroid + reduced [NADPH--hemoprotein reductase] + O2 = a 17alpha-hydroxy-C21-steroid + oxidized [NADPH--hemoprotein reductase] + H2O + H(+) (RHEA:65760)

Literature: PMID:29277707
